Pathway figure: MetaCore-generated pathway showing differentially expressed genes involved in mammalian target of rapamycin complex 1 (mTORC1) regulation
Paper: Molecular Pathway Analysis Indicates a Distinct Metabolic Phenotype in Women With Right-Sided Colon Cancer. Yazhi Sun, et al. Transl Oncol. 2020 Jan;13(1):42-56. PMC6883319, F6
Automatic matches of the figure's words to Homo sapiens gene names (unchecked): EGF, GHR, EGFR, TLR4, AGTR1, PTMS, PLD2, TRAF6, PDPK1, MAP3K7, MAP7, MAPK7, GSK3B, MAP2, RAC1, CS, FKBP8, TBC1D7, DEPTOR, MTOR, TELO2, TTI1

Caption: MetaCore-generated pathway showing differentially expressed genes involved in mammalian target of rapamycin complex 1 (mTORC1) regulation. Experimental data from all three GSE data sets are linked to and visualized on the maps as thermometer-like figures. Upward thermometers have red color and indicate upregulated signals and downward (blue) ones indicate downregulated expression levels of the genes. Annotations are listed in supplemental materials.
